Organism: Bos taurus

Pathways
De Novo Triacylglycerol Biosynthesis TG(18:1(11Z)/18:3(9Z,12Z,15Z)/22:5(4Z,7Z,10Z,13Z,16Z)) (SMP0074949); De Novo Triacylglycerol Biosynthesis TG(18:1(11Z)/18:3(9Z,12Z,15Z)/22:5(7Z,10Z,13Z,16Z,19Z)) (SMP0074950); De Novo Triacylglycerol Biosynthesis TG(18:1(11Z)/18:3(9Z,12Z,15Z)/22:6(4Z,7Z,10Z,13Z,16Z,19Z)) (SMP0074951); De Novo Triacylglycerol Biosynthesis TG(18:1(11Z)/18:3(9Z,12Z,15Z)/24:0) (SMP0074952); De Novo Triacylglycerol Biosynthesis TG(18:1(11Z)/18:3(9Z,12Z,15Z)/24:1(15Z)) (SMP0074953); De Novo Triacylglycerol Biosynthesis TG(18:1(11Z)/18:4(6Z,9Z,12Z,15Z)/18:4(6Z,9Z,12Z,15Z)) (SMP0074954); De Novo Triacylglycerol Biosynthesis TG(18:1(11Z)/18:4(6Z,9Z,12Z,15Z)/20:0) (SMP0074955); De Novo Triacylglycerol Biosynthesis TG(18:1(11Z)/18:4(6Z,9Z,12Z,15Z)/20:1(11Z)) (SMP0074956); De Novo Triacylglycerol Biosynthesis TG(18:1(11Z)/18:4(6Z,9Z,12Z,15Z)/20:2(11Z,14Z)) (SMP0074957); De Novo Triacylglycerol Biosynthesis TG(18:1(11Z)/18:4(6Z,9Z,12Z,15Z)/20:3(5Z,8Z,11Z)) (SMP0074958); De Novo Triacylglycerol Biosynthesis TG(18:1(11Z)/18:4(6Z,9Z,12Z,15Z)/20:3(8Z,11Z,14Z)) (SMP0074959); De Novo Triacylglycerol Biosynthesis TG(18:1(11Z)/18:4(6Z,9Z,12Z,15Z)/20:4(5Z,8Z,11Z,14Z)) (SMP0074960); De Novo Triacylglycerol Biosynthesis TG(18:1(11Z)/18:4(6Z,9Z,12Z,15Z)/20:4(8Z,11Z,14Z,17Z)) (SMP0074961); De Novo Triacylglycerol Biosynthesis TG(18:1(11Z)/18:4(6Z,9Z,12Z,15Z)/20:5(5Z,8Z,11Z,14Z,17Z)) (SMP0074962); De Novo Triacylglycerol Biosynthesis TG(18:1(11Z)/18:4(6Z,9Z,12Z,15Z)/22:0) (SMP0074963); De Novo Triacylglycerol Biosynthesis TG(18:1(11Z)/18:4(6Z,9Z,12Z,15Z)/22:1(13Z)) (SMP0074964); De Novo Triacylglycerol Biosynthesis TG(18:1(11Z)/18:4(6Z,9Z,12Z,15Z)/22:2(13Z,16Z)) (SMP0074965); De Novo Triacylglycerol Biosynthesis TG(18:1(11Z)/18:4(6Z,9Z,12Z,15Z)/22:4(7Z,10Z,13Z,16Z)) (SMP0074966); De Novo Triacylglycerol Biosynthesis TG(18:1(11Z)/18:4(6Z,9Z,12Z,15Z)/22:5(4Z,7Z,10Z,13Z,16Z)) (SMP0074967); De Novo Triacylglycerol Biosynthesis TG(18:1(11Z)/18:4(6Z,9Z,12Z,15Z)/22:5(7Z,10Z,13Z,16Z,19Z)) (SMP0074968); De Novo Triacylglycerol Biosynthesis TG(18:1(11Z)/18:4(6Z,9Z,12Z,15Z)/22:6(4Z,7Z,10Z,13Z,16Z,19Z)) (SMP0074969); De Novo Triacylglycerol Biosynthesis TG(18:1(11Z)/18:4(6Z,9Z,12Z,15Z)/24:0) (SMP0074970); De Novo Triacylglycerol Biosynthesis TG(18:1(11Z)/18:4(6Z,9Z,12Z,15Z)/24:1(15Z)) (SMP0074971); De Novo Triacylglycerol Biosynthesis TG(18:1(11Z)/20:0/20:0) (SMP0074972); De Novo Triacylglycerol Biosynthesis TG(18:1(11Z)/20:0/20:1(11Z)) (SMP0074973); De Novo Triacylglycerol Biosynthesis TG(18:1(11Z)/20:0/20:2(11Z,14Z)) (SMP0074974); De Novo Triacylglycerol Biosynthesis TG(18:1(11Z)/20:0/20:3(5Z,8Z,11Z)) (SMP0074975); De Novo Triacylglycerol Biosynthesis TG(18:1(11Z)/20:0/20:3(8Z,11Z,14Z)) (SMP0074976); De Novo Triacylglycerol Biosynthesis TG(18:1(11Z)/20:0/20:4(5Z,8Z,11Z,14Z)) (SMP0074977); De Novo Triacylglycerol Biosynthesis TG(18:1(11Z)/20:0/20:4(8Z,11Z,14Z,17Z)) (SMP0074978); De Novo Triacylglycerol Biosynthesis TG(18:1(11Z)/20:0/20:5(5Z,8Z,11Z,14Z,17Z)) (SMP0074979); De Novo Triacylglycerol Biosynthesis TG(18:1(11Z)/20:0/22:0) (SMP0074980); De Novo Triacylglycerol Biosynthesis TG(18:1(11Z)/20:0/22:1(13Z)) (SMP0074981); De Novo Triacylglycerol Biosynthesis TG(18:1(11Z)/20:0/22:2(13Z,16Z)) (SMP0074982); De Novo Triacylglycerol Biosynthesis TG(18:1(11Z)/20:0/22:4(7Z,10Z,13Z,16Z)) (SMP0074983); De Novo Triacylglycerol Biosynthesis TG(18:1(11Z)/20:0/22:5(4Z,7Z,10Z,13Z,16Z)) (SMP0074984); De Novo Triacylglycerol Biosynthesis TG(18:1(11Z)/20:0/22:5(7Z,10Z,13Z,16Z,19Z)) (SMP0074986); De Novo Triacylglycerol Biosynthesis TG(18:1(11Z)/20:0/22:6(4Z,7Z,10Z,13Z,16Z,19Z)) (SMP0074987); De Novo Triacylglycerol Biosynthesis TG(18:1(11Z)/20:0/24:0) (SMP0074988); De Novo Triacylglycerol Biosynthesis TG(18:1(11Z)/20:0/24:1(15Z)) (SMP0074989); De Novo Triacylglycerol Biosynthesis TG(18:1(11Z)/20:1(11Z)/20:1(11Z)) (SMP0074990); De Novo Triacylglycerol Biosynthesis TG(18:1(11Z)/20:1(11Z)/20:2(11Z,14Z)) (SMP0074991); De Novo Triacylglycerol Biosynthesis TG(18:1(11Z)/20:1(11Z)/20:3(5Z,8Z,11Z)) (SMP0074992); De Novo Triacylglycerol Biosynthesis TG(18:1(11Z)/20:1(11Z)/20:3(8Z,11Z,14Z)) (SMP0074993); De Novo Triacylglycerol Biosynthesis TG(18:1(11Z)/20:1(11Z)/20:4(5Z,8Z,11Z,14Z)) (SMP0074994); De Novo Triacylglycerol Biosynthesis TG(18:1(11Z)/20:1(11Z)/20:4(8Z,11Z,14Z,17Z)) (SMP0074995); De Novo Triacylglycerol Biosynthesis TG(18:1(11Z)/20:1(11Z)/20:5(5Z,8Z,11Z,14Z,17Z)) (SMP0074996); De Novo Triacylglycerol Biosynthesis TG(18:1(11Z)/20:1(11Z)/22:0) (SMP0074997); De Novo Triacylglycerol Biosynthesis TG(18:1(11Z)/20:1(11Z)/22:1(13Z)) (SMP0074998); De Novo Triacylglycerol Biosynthesis TG(18:1(11Z)/20:1(11Z)/22:2(13Z,16Z)) (SMP0074999); De Novo Triacylglycerol Biosynthesis TG(18:1(11Z)/20:1(11Z)/22:4(7Z,10Z,13Z,16Z)) (SMP0075000); De Novo Triacylglycerol Biosynthesis TG(18:1(11Z)/20:1(11Z)/22:5(4Z,7Z,10Z,13Z,16Z)) (SMP0075001); De Novo Triacylglycerol Biosynthesis TG(18:1(11Z)/20:1(11Z)/22:5(7Z,10Z,13Z,16Z,19Z)) (SMP0075002); De Novo Triacylglycerol Biosynthesis TG(18:1(11Z)/20:1(11Z)/22:6(4Z,7Z,10Z,13Z,16Z,19Z)) (SMP0075003); De Novo Triacylglycerol Biosynthesis TG(18:1(11Z)/20:1(11Z)/24:0) (SMP0075004); De Novo Triacylglycerol Biosynthesis TG(18:1(11Z)/20:1(11Z)/24:1(15Z)) (SMP0075005); De Novo Triacylglycerol Biosynthesis TG(18:1(11Z)/20:2(11Z,14Z)/20:2(11Z,14Z)) (SMP0075006); De Novo Triacylglycerol Biosynthesis TG(18:1(11Z)/20:2(11Z,14Z)/20:3(5Z,8Z,11Z)) (SMP0075007); De Novo Triacylglycerol Biosynthesis TG(18:1(11Z)/20:2(11Z,14Z)/20:3(8Z,11Z,14Z)) (SMP0075008); De Novo Triacylglycerol Biosynthesis TG(18:1(11Z)/20:2(11Z,14Z)/20:4(5Z,8Z,11Z,14Z)) (SMP0075009); De Novo Triacylglycerol Biosynthesis TG(18:1(11Z)/20:2(11Z,14Z)/20:4(8Z,11Z,14Z,17Z)) (SMP0075010); De Novo Triacylglycerol Biosynthesis TG(18:1(11Z)/20:2(11Z,14Z)/20:5(5Z,8Z,11Z,14Z,17Z)) (SMP0075011); De Novo Triacylglycerol Biosynthesis TG(18:1(11Z)/20:2(11Z,14Z)/22:0) (SMP0075012); De Novo Triacylglycerol Biosynthesis TG(18:1(11Z)/20:2(11Z,14Z)/22:1(13Z)) (SMP0075013); De Novo Triacylglycerol Biosynthesis TG(18:1(11Z)/20:2(11Z,14Z)/22:2(13Z,16Z)) (SMP0075014); De Novo Triacylglycerol Biosynthesis TG(18:1(11Z)/20:2(11Z,14Z)/22:4(7Z,10Z,13Z,16Z)) (SMP0075015); De Novo Triacylglycerol Biosynthesis TG(18:1(11Z)/20:2(11Z,14Z)/22:5(4Z,7Z,10Z,13Z,16Z)) (SMP0075016); De Novo Triacylglycerol Biosynthesis TG(18:1(11Z)/20:2(11Z,14Z)/22:5(7Z,10Z,13Z,16Z,19Z)) (SMP0075017); De Novo Triacylglycerol Biosynthesis TG(18:1(11Z)/20:2(11Z,14Z)/22:6(4Z,7Z,10Z,13Z,16Z,19Z)) (SMP0075018); De Novo Triacylglycerol Biosynthesis TG(18:1(11Z)/20:2(11Z,14Z)/24:0) (SMP0075019); De Novo Triacylglycerol Biosynthesis TG(18:1(11Z)/20:2(11Z,14Z)/24:1(15Z)) (SMP0075020); De Novo Triacylglycerol Biosynthesis TG(18:1(11Z)/20:3(5Z,8Z,11Z)/20:3(5Z,8Z,11Z)) (SMP0075021); De Novo Triacylglycerol Biosynthesis TG(18:1(11Z)/20:3(5Z,8Z,11Z)/20:3(8Z,11Z,14Z)) (SMP0075022); De Novo Triacylglycerol Biosynthesis TG(18:1(11Z)/20:3(5Z,8Z,11Z)/20:4(5Z,8Z,11Z,14Z)) (SMP0075023); De Novo Triacylglycerol Biosynthesis TG(18:1(11Z)/20:3(5Z,8Z,11Z)/20:4(8Z,11Z,14Z,17Z)) (SMP0075024); De Novo Triacylglycerol Biosynthesis TG(18:1(11Z)/20:3(5Z,8Z,11Z)/20:5(5Z,8Z,11Z,14Z,17Z)) (SMP0075025); De Novo Triacylglycerol Biosynthesis TG(18:1(11Z)/20:3(5Z,8Z,11Z)/22:0) (SMP0075026); De Novo Triacylglycerol Biosynthesis TG(18:1(11Z)/20:3(5Z,8Z,11Z)/22:1(13Z)) (SMP0075027); De Novo Triacylglycerol Biosynthesis TG(18:1(11Z)/20:3(5Z,8Z,11Z)/22:2(13Z,16Z)) (SMP0075028); De Novo Triacylglycerol Biosynthesis TG(18:1(11Z)/20:3(5Z,8Z,11Z)/22:4(7Z,10Z,13Z,16Z)) (SMP0075029); De Novo Triacylglycerol Biosynthesis TG(18:1(11Z)/20:3(5Z,8Z,11Z)/22:5(4Z,7Z,10Z,13Z,16Z)) (SMP0075030); De Novo Triacylglycerol Biosynthesis TG(18:1(11Z)/20:3(5Z,8Z,11Z)/22:5(7Z,10Z,13Z,16Z,19Z)) (SMP0075031); De Novo Triacylglycerol Biosynthesis TG(18:1(11Z)/20:3(5Z,8Z,11Z)/22:6(4Z,7Z,10Z,13Z,16Z,19Z)) (SMP0075032); De Novo Triacylglycerol Biosynthesis TG(18:1(11Z)/20:3(5Z,8Z,11Z)/24:0) (SMP0075033); De Novo Triacylglycerol Biosynthesis TG(18:1(11Z)/20:3(5Z,8Z,11Z)/24:1(15Z)) (SMP0075034); De Novo Triacylglycerol Biosynthesis TG(18:1(11Z)/20:3(8Z,11Z,14Z)/20:3(8Z,11Z,14Z)) (SMP0075035); De Novo Triacylglycerol Biosynthesis TG(18:1(11Z)/20:3(8Z,11Z,14Z)/20:4(5Z,8Z,11Z,14Z)) (SMP0075036); De Novo Triacylglycerol Biosynthesis TG(18:1(11Z)/20:3(8Z,11Z,14Z)/20:4(8Z,11Z,14Z,17Z)) (SMP0075037); De Novo Triacylglycerol Biosynthesis TG(18:1(11Z)/20:3(8Z,11Z,14Z)/20:5(5Z,8Z,11Z,14Z,17Z)) (SMP0075038); De Novo Triacylglycerol Biosynthesis TG(18:1(11Z)/20:3(8Z,11Z,14Z)/22:0) (SMP0075039); De Novo Triacylglycerol Biosynthesis TG(18:1(11Z)/20:3(8Z,11Z,14Z)/22:1(13Z)) (SMP0075040); De Novo Triacylglycerol Biosynthesis TG(18:1(11Z)/20:3(8Z,11Z,14Z)/22:2(13Z,16Z)) (SMP0075041); De Novo Triacylglycerol Biosynthesis TG(18:1(11Z)/20:3(8Z,11Z,14Z)/22:4(7Z,10Z,13Z,16Z)) (SMP0075042); De Novo Triacylglycerol Biosynthesis TG(18:1(11Z)/20:3(8Z,11Z,14Z)/22:5(4Z,7Z,10Z,13Z,16Z)) (SMP0075043); De Novo Triacylglycerol Biosynthesis TG(18:1(11Z)/20:3(8Z,11Z,14Z)/22:5(7Z,10Z,13Z,16Z,19Z)) (SMP0075044); De Novo Triacylglycerol Biosynthesis TG(18:1(11Z)/20:3(8Z,11Z,14Z)/22:6(4Z,7Z,10Z,13Z,16Z,19Z)) (SMP0075045); De Novo Triacylglycerol Biosynthesis TG(18:1(11Z)/20:3(8Z,11Z,14Z)/24:0) (SMP0075046); De Novo Triacylglycerol Biosynthesis TG(18:1(11Z)/20:3(8Z,11Z,14Z)/24:1(15Z)) (SMP0075047); De Novo Triacylglycerol Biosynthesis TG(18:1(11Z)/20:4(5Z,8Z,11Z,14Z)/20:4(5Z,8Z,11Z,14Z)) (SMP0075048); De Novo Triacylglycerol Biosynthesis TG(18:1(11Z)/20:4(5Z,8Z,11Z,14Z)/20:4(8Z,11Z,14Z,17Z)) (SMP0075049); De Novo Triacylglycerol Biosynthesis TG(18:1(11Z)/20:4(5Z,8Z,11Z,14Z)/20:5(5Z,8Z,11Z,14Z,17Z)) (SMP0075050); De Novo Triacylglycerol Biosynthesis TG(18:1(11Z)/20:4(5Z,8Z,11Z,14Z)/22:0) (SMP0075051); De Novo Triacylglycerol Biosynthesis TG(18:1(11Z)/20:4(5Z,8Z,11Z,14Z)/22:1(13Z)) (SMP0075052); De Novo Triacylglycerol Biosynthesis TG(18:1(11Z)/20:4(5Z,8Z,11Z,14Z)/22:2(13Z,16Z)) (SMP0075053); De Novo Triacylglycerol Biosynthesis TG(18:1(11Z)/20:4(5Z,8Z,11Z,14Z)/22:4(7Z,10Z,13Z,16Z)) (SMP0075054); De Novo Triacylglycerol Biosynthesis TG(18:1(11Z)/20:4(5Z,8Z,11Z,14Z)/22:5(4Z,7Z,10Z,13Z,16Z)) (SMP0075055); De Novo Triacylglycerol Biosynthesis TG(18:1(11Z)/20:4(5Z,8Z,11Z,14Z)/22:5(7Z,10Z,13Z,16Z,19Z)) (SMP0075056); De Novo Triacylglycerol Biosynthesis TG(18:1(11Z)/20:4(5Z,8Z,11Z,14Z)/22:6(4Z,7Z,10Z,13Z,16Z,19Z)) (SMP0075057); De Novo Triacylglycerol Biosynthesis TG(18:1(11Z)/20:4(5Z,8Z,11Z,14Z)/24:0) (SMP0075058); De Novo Triacylglycerol Biosynthesis TG(18:1(11Z)/20:4(5Z,8Z,11Z,14Z)/24:1(15Z)) (SMP0075059); De Novo Triacylglycerol Biosynthesis TG(18:1(11Z)/20:4(8Z,11Z,14Z,17Z)/20:4(8Z,11Z,14Z,17Z)) (SMP0075060); De Novo Triacylglycerol Biosynthesis TG(18:1(11Z)/20:4(8Z,11Z,14Z,17Z)/20:5(5Z,8Z,11Z,14Z,17Z)) (SMP0075061); De Novo Triacylglycerol Biosynthesis TG(18:1(11Z)/20:4(8Z,11Z,14Z,17Z)/22:0) (SMP0075062); De Novo Triacylglycerol Biosynthesis TG(18:1(11Z)/20:4(8Z,11Z,14Z,17Z)/22:1(13Z)) (SMP0075063); De Novo Triacylglycerol Biosynthesis TG(18:1(11Z)/20:4(8Z,11Z,14Z,17Z)/22:2(13Z,16Z)) (SMP0075064); De Novo Triacylglycerol Biosynthesis TG(18:1(11Z)/20:4(8Z,11Z,14Z,17Z)/22:4(7Z,10Z,13Z,16Z)) (SMP0075065); De Novo Triacylglycerol Biosynthesis TG(18:1(11Z)/20:4(8Z,11Z,14Z,17Z)/22:5(4Z,7Z,10Z,13Z,16Z)) (SMP0075066); De Novo Triacylglycerol Biosynthesis TG(18:1(11Z)/20:4(8Z,11Z,14Z,17Z)/22:5(7Z,10Z,13Z,16Z,19Z)) (SMP0075067); De Novo Triacylglycerol Biosynthesis TG(18:1(11Z)/20:4(8Z,11Z,14Z,17Z)/22:6(4Z,7Z,10Z,13Z,16Z,19Z)) (SMP0075068); De Novo Triacylglycerol Biosynthesis TG(18:1(11Z)/20:4(8Z,11Z,14Z,17Z)/24:0) (SMP0075069); De Novo Triacylglycerol Biosynthesis TG(18:1(11Z)/20:4(8Z,11Z,14Z,17Z)/24:1(15Z)) (SMP0075070); De Novo Triacylglycerol Biosynthesis TG(18:1(11Z)/20:5(5Z,8Z,11Z,14Z,17Z)/20:5(5Z,8Z,11Z,14Z,17Z)) (SMP0075071); De Novo Triacylglycerol Biosynthesis TG(18:1(11Z)/20:5(5Z,8Z,11Z,14Z,17Z)/22:0) (SMP0075072); De Novo Triacylglycerol Biosynthesis TG(18:1(11Z)/20:5(5Z,8Z,11Z,14Z,17Z)/22:1(13Z)) (SMP0075073); De Novo Triacylglycerol Biosynthesis TG(18:1(11Z)/20:5(5Z,8Z,11Z,14Z,17Z)/22:2(13Z,16Z)) (SMP0075074); De Novo Triacylglycerol Biosynthesis TG(18:1(11Z)/20:5(5Z,8Z,11Z,14Z,17Z)/22:4(7Z,10Z,13Z,16Z)) (SMP0075075); De Novo Triacylglycerol Biosynthesis TG(18:1(11Z)/20:5(5Z,8Z,11Z,14Z,17Z)/22:5(4Z,7Z,10Z,13Z,16Z)) (SMP0075076); De Novo Triacylglycerol Biosynthesis TG(18:1(11Z)/20:5(5Z,8Z,11Z,14Z,17Z)/22:5(7Z,10Z,13Z,16Z,19Z)) (SMP0075077); De Novo Triacylglycerol Biosynthesis TG(18:1(11Z)/20:5(5Z,8Z,11Z,14Z,17Z)/22:6(4Z,7Z,10Z,13Z,16Z,19Z)) (SMP0075078); De Novo Triacylglycerol Biosynthesis TG(18:1(11Z)/20:5(5Z,8Z,11Z,14Z,17Z)/24:0) (SMP0075079); De Novo Triacylglycerol Biosynthesis TG(18:1(11Z)/20:5(5Z,8Z,11Z,14Z,17Z)/24:1(15Z)) (SMP0075080); De Novo Triacylglycerol Biosynthesis TG(18:1(11Z)/22:0/22:0) (SMP0075081); De Novo Triacylglycerol Biosynthesis TG(18:1(11Z)/22:0/22:1(13Z)) (SMP0075082); De Novo Triacylglycerol Biosynthesis TG(18:1(11Z)/22:0/22:2(13Z,16Z)) (SMP0075083); De Novo Triacylglycerol Biosynthesis TG(18:1(11Z)/22:0/22:4(7Z,10Z,13Z,16Z)) (SMP0075084); De Novo Triacylglycerol Biosynthesis TG(18:1(11Z)/22:0/22:5(4Z,7Z,10Z,13Z,16Z)) (SMP0075085); De Novo Triacylglycerol Biosynthesis TG(18:1(11Z)/22:0/22:5(7Z,10Z,13Z,16Z,19Z)) (SMP0075086); De Novo Triacylglycerol Biosynthesis TG(18:1(11Z)/22:0/22:6(4Z,7Z,10Z,13Z,16Z,19Z)) (SMP0075087); De Novo Triacylglycerol Biosynthesis TG(18:1(11Z)/22:0/24:0) (SMP0075088); De Novo Triacylglycerol Biosynthesis TG(18:1(11Z)/22:0/24:1(15Z)) (SMP0075089); De Novo Triacylglycerol Biosynthesis TG(18:1(11Z)/22:1(13Z)/22:1(13Z)) (SMP0075090); De Novo Triacylglycerol Biosynthesis TG(18:1(11Z)/22:1(13Z)/22:2(13Z,16Z)) (SMP0075091); De Novo Triacylglycerol Biosynthesis TG(18:1(11Z)/22:1(13Z)/22:4(7Z,10Z,13Z,16Z)) (SMP0075092); De Novo Triacylglycerol Biosynthesis TG(18:1(11Z)/22:1(13Z)/22:5(4Z,7Z,10Z,13Z,16Z)) (SMP0075093); De Novo Triacylglycerol Biosynthesis TG(18:1(11Z)/22:1(13Z)/22:5(7Z,10Z,13Z,16Z,19Z)) (SMP0075094); De Novo Triacylglycerol Biosynthesis TG(18:1(11Z)/22:1(13Z)/22:6(4Z,7Z,10Z,13Z,16Z,19Z)) (SMP0075095); De Novo Triacylglycerol Biosynthesis TG(18:1(11Z)/22:1(13Z)/24:0) (SMP0075096); De Novo Triacylglycerol Biosynthesis TG(18:1(11Z)/22:1(13Z)/24:1(15Z)) (SMP0075097); De Novo Triacylglycerol Biosynthesis TG(18:1(11Z)/22:2(13Z,16Z)/22:2(13Z,16Z)) (SMP0075098); De Novo Triacylglycerol Biosynthesis TG(18:1(11Z)/22:2(13Z,16Z)/22:4(7Z,10Z,13Z,16Z)) (SMP0075099); De Novo Triacylglycerol Biosynthesis TG(18:1(11Z)/22:2(13Z,16Z)/22:5(4Z,7Z,10Z,13Z,16Z)) (SMP0075100); De Novo Triacylglycerol Biosynthesis TG(18:1(11Z)/22:2(13Z,16Z)/22:5(7Z,10Z,13Z,16Z,19Z)) (SMP0075101); De Novo Triacylglycerol Biosynthesis TG(18:1(11Z)/22:2(13Z,16Z)/22:6(4Z,7Z,10Z,13Z,16Z,19Z)) (SMP0075102); De Novo Triacylglycerol Biosynthesis TG(18:1(11Z)/22:2(13Z,16Z)/24:0) (SMP0075103); De Novo Triacylglycerol Biosynthesis TG(18:1(11Z)/22:2(13Z,16Z)/24:1(15Z)) (SMP0075104); De Novo Triacylglycerol Biosynthesis TG(18:1(11Z)/22:4(7Z,10Z,13Z,16Z)/22:4(7Z,10Z,13Z,16Z)) (SMP0075105); De Novo Triacylglycerol Biosynthesis TG(18:1(11Z)/22:4(7Z,10Z,13Z,16Z)/22:5(4Z,7Z,10Z,13Z,16Z)) (SMP0075106); De Novo Triacylglycerol Biosynthesis TG(18:1(11Z)/22:4(7Z,10Z,13Z,16Z)/22:5(7Z,10Z,13Z,16Z,19Z)) (SMP0075107); De Novo Triacylglycerol Biosynthesis TG(18:1(11Z)/22:4(7Z,10Z,13Z,16Z)/22:6(4Z,7Z,10Z,13Z,16Z,19Z)) (SMP0075108); De Novo Triacylglycerol Biosynthesis TG(18:1(11Z)/22:4(7Z,10Z,13Z,16Z)/24:0) (SMP0075109); De Novo Triacylglycerol Biosynthesis TG(18:1(11Z)/22:4(7Z,10Z,13Z,16Z)/24:1(15Z)) (SMP0075110); De Novo Triacylglycerol Biosynthesis TG(18:1(11Z)/22:5(4Z,7Z,10Z,13Z,16Z)/22:5(4Z,7Z,10Z,13Z,16Z)) (SMP0075111); De Novo Triacylglycerol Biosynthesis TG(18:1(11Z)/22:5(4Z,7Z,10Z,13Z,16Z)/22:5(7Z,10Z,13Z,16Z,19Z)) (SMP0075112); De Novo Triacylglycerol Biosynthesis TG(18:1(11Z)/22:5(4Z,7Z,10Z,13Z,16Z)/22:6(4Z,7Z,10Z,13Z,16Z,19Z)) (SMP0075113); De Novo Triacylglycerol Biosynthesis TG(18:1(11Z)/22:5(4Z,7Z,10Z,13Z,16Z)/24:0) (SMP0075114); De Novo Triacylglycerol Biosynthesis TG(18:1(11Z)/22:5(4Z,7Z,10Z,13Z,16Z)/24:1(15Z)) (SMP0075115); De Novo Triacylglycerol Biosynthesis TG(18:1(11Z)/22:5(7Z,10Z,13Z,16Z,19Z)/22:5(7Z,10Z,13Z,16Z,19Z)) (SMP0075116); De Novo Triacylglycerol Biosynthesis TG(18:1(11Z)/22:5(7Z,10Z,13Z,16Z,19Z)/22:6(4Z,7Z,10Z,13Z,16Z,19Z)) (SMP0075117); De Novo Triacylglycerol Biosynthesis TG(18:1(11Z)/22:5(7Z,10Z,13Z,16Z,19Z)/24:0) (SMP0075118); De Novo Triacylglycerol Biosynthesis TG(18:1(11Z)/22:5(7Z,10Z,13Z,16Z,19Z)/24:1(15Z)) (SMP0075119); De Novo Triacylglycerol Biosynthesis TG(18:1(11Z)/22:6(4Z,7Z,10Z,13Z,16Z,19Z)/22:6(4Z,7Z,10Z,13Z,16Z,19Z)) (SMP0075120); De Novo Triacylglycerol Biosynthesis TG(18:1(11Z)/22:6(4Z,7Z,10Z,13Z,16Z,19Z)/24:0) (SMP0075121); De Novo Triacylglycerol Biosynthesis TG(18:1(11Z)/22:6(4Z,7Z,10Z,13Z,16Z,19Z)/24:1(15Z)) (SMP0075122); De Novo Triacylglycerol Biosynthesis TG(18:1(11Z)/24:0/24:0) (SMP0075123); De Novo Triacylglycerol Biosynthesis TG(18:1(11Z)/24:0/24:1(15Z)) (SMP0075124); De Novo Triacylglycerol Biosynthesis TG(18:1(11Z)/24:1(15Z)/24:1(15Z)) (SMP0075125); De Novo Triacylglycerol Biosynthesis TG(18:1(9Z)/18:1(9Z)/18:1(9Z)) (SMP0075126); De Novo Triacylglycerol Biosynthesis TG(18:1(9Z)/18:1(9Z)/18:2(9Z,12Z)) (SMP0075127); De Novo Triacylglycerol Biosynthesis TG(18:1(9Z)/18:1(9Z)/18:3(6Z,9Z,12Z)) (SMP0075128); De Novo Triacylglycerol Biosynthesis TG(18:1(9Z)/18:1(9Z)/18:3(9Z,12Z,15Z)) (SMP0075129); De Novo Triacylglycerol Biosynthesis TG(18:1(9Z)/18:1(9Z)/18:4(6Z,9Z,12Z,15Z)) (SMP0075130); De Novo Triacylglycerol Biosynthesis TG(18:1(9Z)/18:1(9Z)/20:0) (SMP0075131); De Novo Triacylglycerol Biosynthesis TG(18:1(9Z)/18:1(9Z)/20:1(11Z)) (SMP0075132); De Novo Triacylglycerol Biosynthesis TG(18:1(9Z)/18:1(9Z)/20:2(11Z,14Z)) (SMP0075133); De Novo Triacylglycerol Biosynthesis TG(18:1(9Z)/18:1(9Z)/20:3(5Z,8Z,11Z)) (SMP0075134); De Novo Triacylglycerol Biosynthesis TG(18:1(9Z)/18:1(9Z)/20:3(8Z,11Z,14Z)) (SMP0075135); De Novo Triacylglycerol Biosynthesis TG(18:1(9Z)/18:1(9Z)/20:4(5Z,8Z,11Z,14Z)) (SMP0075136); De Novo Triacylglycerol Biosynthesis TG(18:1(9Z)/18:1(9Z)/20:4(8Z,11Z,14Z,17Z)) (SMP0075137); De Novo Triacylglycerol Biosynthesis TG(18:1(9Z)/18:1(9Z)/20:5(5Z,8Z,11Z,14Z,17Z)) (SMP0075138); De Novo Triacylglycerol Biosynthesis TG(18:1(9Z)/18:1(9Z)/22:0) (SMP0075139); De Novo Triacylglycerol Biosynthesis TG(18:1(9Z)/18:1(9Z)/22:1(13Z)) (SMP0075140); De Novo Triacylglycerol Biosynthesis TG(18:1(9Z)/18:1(9Z)/22:2(13Z,16Z)) (SMP0075141); De Novo Triacylglycerol Biosynthesis TG(18:1(9Z)/18:1(9Z)/22:4(7Z,10Z,13Z,16Z)) (SMP0075142); De Novo Triacylglycerol Biosynthesis TG(18:1(9Z)/18:1(9Z)/22:5(4Z,7Z,10Z,13Z,16Z)) (SMP0075143); De Novo Triacylglycerol Biosynthesis TG(18:1(9Z)/18:1(9Z)/22:5(7Z,10Z,13Z,16Z,19Z)) (SMP0075144); De Novo Triacylglycerol Biosynthesis TG(18:1(9Z)/18:1(9Z)/22:6(4Z,7Z,10Z,13Z,16Z,19Z)) (SMP0075145); De Novo Triacylglycerol Biosynthesis TG(18:1(9Z)/18:1(9Z)/24:0) (SMP0075146); De Novo Triacylglycerol Biosynthesis TG(18:1(9Z)/18:1(9Z)/24:1(15Z)) (SMP0075147); De Novo Triacylglycerol Biosynthesis TG(18:1(9Z)/18:2(9Z,12Z)/18:2(9Z,12Z)) (SMP0075148); De Novo Triacylglycerol Biosynthesis TG(18:1(9Z)/18:2(9Z,12Z)/18:3(6Z,9Z,12Z)) (SMP0075149); De Novo Triacylglycerol Biosynthesis TG(18:1(9Z)/18:2(9Z,12Z)/18:3(9Z,12Z,15Z)) (SMP0075150); De Novo Triacylglycerol Biosynthesis TG(18:1(9Z)/18:2(9Z,12Z)/18:4(6Z,9Z,12Z,15Z)) (SMP0075151); De Novo Triacylglycerol Biosynthesis TG(18:1(9Z)/18:2(9Z,12Z)/20:0) (SMP0075152); De Novo Triacylglycerol Biosynthesis TG(18:1(9Z)/18:2(9Z,12Z)/20:1(11Z)) (SMP0075153); De Novo Triacylglycerol Biosynthesis TG(18:1(9Z)/18:2(9Z,12Z)/20:2(11Z,14Z)) (SMP0075154); De Novo Triacylglycerol Biosynthesis TG(18:1(9Z)/18:2(9Z,12Z)/20:3(5Z,8Z,11Z)) (SMP0075155); De Novo Triacylglycerol Biosynthesis TG(18:1(9Z)/18:2(9Z,12Z)/20:3(8Z,11Z,14Z)) (SMP0075156); De Novo Triacylglycerol Biosynthesis TG(18:1(9Z)/18:2(9Z,12Z)/20:4(5Z,8Z,11Z,14Z)) (SMP0075157); De Novo Triacylglycerol Biosynthesis TG(18:1(9Z)/18:2(9Z,12Z)/20:4(8Z,11Z,14Z,17Z)) (SMP0075158); De Novo Triacylglycerol Biosynthesis TG(18:1(9Z)/18:2(9Z,12Z)/20:5(5Z,8Z,11Z,14Z,17Z)) (SMP0075159); De Novo Triacylglycerol Biosynthesis TG(18:1(9Z)/18:2(9Z,12Z)/22:0) (SMP0075160); De Novo Triacylglycerol Biosynthesis TG(18:1(9Z)/18:2(9Z,12Z)/22:1(13Z)) (SMP0075161); De Novo Triacylglycerol Biosynthesis TG(18:1(9Z)/18:2(9Z,12Z)/22:2(13Z,16Z)) (SMP0075162); De Novo Triacylglycerol Biosynthesis TG(18:1(9Z)/18:2(9Z,12Z)/22:4(7Z,10Z,13Z,16Z)) (SMP0075163); De Novo Triacylglycerol Biosynthesis TG(18:1(9Z)/18:2(9Z,12Z)/22:5(4Z,7Z,10Z,13Z,16Z)) (SMP0075164); De Novo Triacylglycerol Biosynthesis TG(18:1(9Z)/18:2(9Z,12Z)/22:5(7Z,10Z,13Z,16Z,19Z)) (SMP0075165); De Novo Triacylglycerol Biosynthesis TG(18:1(9Z)/18:2(9Z,12Z)/22:6(4Z,7Z,10Z,13Z,16Z,19Z)) (SMP0075166); De Novo Triacylglycerol Biosynthesis TG(18:1(9Z)/18:2(9Z,12Z)/24:0) (SMP0075167); De Novo Triacylglycerol Biosynthesis TG(18:1(9Z)/18:2(9Z,12Z)/24:1(15Z)) (SMP0075168); De Novo Triacylglycerol Biosynthesis TG(18:1(9Z)/18:3(6Z,9Z,12Z)/18:3(6Z,9Z,12Z)) (SMP0075169); De Novo Triacylglycerol Biosynthesis TG(18:1(9Z)/18:3(6Z,9Z,12Z)/18:3(9Z,12Z,15Z)) (SMP0075170); De Novo Triacylglycerol Biosynthesis TG(18:1(9Z)/18:3(6Z,9Z,12Z)/18:4(6Z,9Z,12Z,15Z)) (SMP0075171); De Novo Triacylglycerol Biosynthesis TG(18:1(9Z)/18:3(6Z,9Z,12Z)/20:0) (SMP0075172); De Novo Triacylglycerol Biosynthesis TG(18:1(9Z)/18:3(6Z,9Z,12Z)/20:1(11Z)) (SMP0075173); De Novo Triacylglycerol Biosynthesis TG(18:1(9Z)/18:3(6Z,9Z,12Z)/20:2(11Z,14Z)) (SMP0075174); De Novo Triacylglycerol Biosynthesis TG(18:1(9Z)/18:3(6Z,9Z,12Z)/20:3(5Z,8Z,11Z)) (SMP0075175); De Novo Triacylglycerol Biosynthesis TG(18:1(9Z)/18:3(6Z,9Z,12Z)/20:3(8Z,11Z,14Z)) (SMP0075176); De Novo Triacylglycerol Biosynthesis TG(18:1(9Z)/18:3(6Z,9Z,12Z)/20:4(5Z,8Z,11Z,14Z)) (SMP0075177); De Novo Triacylglycerol Biosynthesis TG(18:1(9Z)/18:3(6Z,9Z,12Z)/20:4(8Z,11Z,14Z,17Z)) (SMP0075178); De Novo Triacylglycerol Biosynthesis TG(18:1(9Z)/18:3(6Z,9Z,12Z)/20:5(5Z,8Z,11Z,14Z,17Z)) (SMP0075179); De Novo Triacylglycerol Biosynthesis TG(18:1(9Z)/18:3(6Z,9Z,12Z)/22:0) (SMP0075180); De Novo Triacylglycerol Biosynthesis TG(18:1(9Z)/18:3(6Z,9Z,12Z)/22:1(13Z)) (SMP0075181); De Novo Triacylglycerol Biosynthesis TG(18:1(9Z)/18:3(6Z,9Z,12Z)/22:2(13Z,16Z)) (SMP0075182); De Novo Triacylglycerol Biosynthesis TG(18:1(9Z)/18:3(6Z,9Z,12Z)/22:4(7Z,10Z,13Z,16Z)) (SMP0075183); De Novo Triacylglycerol Biosynthesis TG(18:1(9Z)/18:3(6Z,9Z,12Z)/22:5(4Z,7Z,10Z,13Z,16Z)) (SMP0075184); De Novo Triacylglycerol Biosynthesis TG(18:1(9Z)/18:3(6Z,9Z,12Z)/22:5(7Z,10Z,13Z,16Z,19Z)) (SMP0075186); De Novo Triacylglycerol Biosynthesis TG(18:1(9Z)/18:3(6Z,9Z,12Z)/22:6(4Z,7Z,10Z,13Z,16Z,19Z)) (SMP0075187); De Novo Triacylglycerol Biosynthesis TG(18:1(9Z)/18:3(6Z,9Z,12Z)/24:0) (SMP0075188); De Novo Triacylglycerol Biosynthesis TG(18:1(9Z)/18:3(6Z,9Z,12Z)/24:1(15Z)) (SMP0075189); De Novo Triacylglycerol Biosynthesis TG(18:1(9Z)/18:3(9Z,12Z,15Z)/18:3(9Z,12Z,15Z)) (SMP0075190)

Protein: Dihydroxyacetone phosphate acyltransferase (gene GNPAT, UniProt A4IF87, BMDBP00212) (part 27 of 47)